EC 2.7.10.3: bacterial tyrosine kinase

Other names: bacterial protein tyrosine kinase; BY-kinase
Class: Transferases (EC 2.-.-.-) > Transferring phosphorus-containing groups (EC 2.7.-.-) > Protein-tyrosine kinases (EC 2.7.10.-)
Reaction catalysed:
- L-tyrosyl-[protein] + ATP = O-phospho-L-tyrosyl-[protein] + ADP + H(+)
Rhea reactions: L-tyrosyl-[protein] + ATP = O-phospho-L-tyrosyl-[protein] + ADP + H(+) (RHEA:10596)
Comments:
- This family of enzymes includes most of the bacterial tyrosine kinases.
- These enzymes do not share sequence or structural homology with eukaryotic tyrosine kinases, and exploit ATP/GTP-binding Walker motifs to catalyze autophosphorylation and substrate phosphorylation on tyrosine.
- Two subfamilies have been defined: P-type enzymes contain an N-terminal transmembrane portion and an extracellular hairpin loop domain. The intracellular portion comprises the catalytic domain and a tyrosine-rich C-terminal domain that contains the site for autophosphorylation.
- In F-type enzymes the extracellular transmembrane domain and the intracellular catalytic domain are two independent proteins encoded by two separate genes.
- The majority of characterized bacterial tyrosine kinases regulate the production and export of capsular and extracellular polysaccharides, but other members are involved in many other functions.
